Relations of Homo sapiens ethanol in HumanCyc, through Pathway Commons
The pairs below are inferred automatically from reactions and complexes. Any citations are for those, not for the pair itself.

ethanol is used to produce coenzyme A(4-); long-chain fatty acid ethyl ester.
ethanol reacts with long-chain fatty acyl-CoA.